Cell survival and apoptotic pathway in AD therapy.Notes: Action of WGA-CRM-CL/LIPs: Curcumin inhibits phosphorylation of JNK and p38, preventing downstream phosphorylation of tau serine 202, leading to prevention of apoptotic neurodegeneration
Liposome delivery systems for the treatment of Alzheimer’s disease. Callum Ross, et al. Int J Nanomedicine. 2018;13:8507-8522. PMC6296687, Figure 6

Cell survival and apoptotic pathway in AD therapy.Notes: Action of WGA-CRM-CL/LIPs: Curcumin inhibits phosphorylation of JNK and p38, preventing downstream phosphorylation of tau serine 202, leading to prevention of apoptotic neurodegeneration. NGF binds TrkA and mediates MAPK phosphorylation cascade and recruitment of CREB, enhancing overall cell survival.Abbreviations: CL, cardiolipin; CREB, cAMP response element binding protein; CRM, curcumin; JNK, c-Jun N-terminal kinase; LIPs, liposomes; MAPK, mitogen-activated protein kinase; NGF, neuronal growth factor; TrkA, tyrosine kinase receptor type-1; WGA, wheat germ agglutinin; AD, Alzheimer’s disease.

Automatic matches of the figure's words to Homo sapiens gene names (unchecked): CREB3, CREB1, MAPK9, MAPK10, CREM, MAPK14, MAPK1, ATF2, CREB3L4, ATF1, CREB3L2, MAPK8, MAPK11, MAPK13, MAPK12, MAPT, MAPK3, CREB3L1, CREB5, CREB3L3, NTRK1, NGF
